fepB
Escherichia coli K-12 MG1655, RegulonDB 14.5

Location: 623554-624510, reverse strand
Promoter sequences: the transcription start is the capital letter

Genes in order:
1. fepB (b0592): ferric enterobactin ABC transporter periplasmic binding protein

Transcription units:
- fepB, from promoter fepBp (sigma70), start -217 from fepB, sequence ggtaacgcaatctgcaactcggggttgcatctggttgtggttacaatgaaaatgagaagcAttattgatggattcgcataa; repressed by [2Fe-2S] cluster, RutR. Unrated evidence, PMID 2529253.
